lamc1 (ZFIN:ZDB-GENE-021226-3)
Organism: Danio rerio
Type: Gene Ontology causal activity model

Annotated activities:
- lamc1 acts causally upstream of or within eye development [mutant phenotype: PMID 9007234]
- lamc1 acts causally upstream of or within brain development [mutant phenotype: PMID 9007234]
- lamc1 acts causally upstream of or within skeletal muscle tissue development [mutant phenotype: PMID 23109907]
- lamc1 acts causally upstream of or within muscle organ development [mutant phenotype: PMID 20063418]
- lamc1 acts causally upstream of or within detection of light stimulus involved in visual perception [mutant phenotype: PMID 17525225]
- lamc1 acts causally upstream of or within notochord morphogenesis [mutant phenotype: PMID 23594742]
- lamc1 acts causally upstream of or within notochord development [mutant phenotype: PMID 9007234]
- lamc1 acts causally upstream of or within brain morphogenesis [mutant phenotype: PMID 9007241]
- lamc1 acts causally upstream of or within optokinetic behavior [mutant phenotype: PMID 17525225]
- lamc1 acts causally upstream of or within somite development [mutant phenotype: PMID 9007233]
- lamc1 acts causally upstream of or within axon guidance [mutant phenotype: PMID 9007241]
- lamc1 acts causally upstream of or within retinal ganglion cell axon guidance [mutant phenotype: PMID 9007260]